Text mining of the figure suggests these Homo sapiens genes: ISCU, FXN, GLRX5, ABCB7, XS, HSPA9
Text mining of the figure suggests these Mus musculus genes: Iscu, Apo, Fxn, Glrx5, Abcb7, Hspa9

Caption: The mitochondrial iron–sulfur cluster (ISC) assembly machinery. Schematic of the de novo mitochondrial Fe–S cluster biosynthetic pathway. Iron (Fe+2) is imported via mitoferrin (MFRN1/2) while cysteine desulfurase (NFS1) provides sulfur, from L-cysteine, in the form of a persulfide (-SSH). ISD11 and ACP stabilize NFS1. The 2Fe–2S cluster is formed on the scaffold protein (ISCU) and ferredoxin (FDX2) provides the electron required for this process. FXN promotes NFS1 activity and Fe loading of ISCU. HSC20, HSPA9 and GLRX5 receive the 2Fe–2S cluster from the ISC complex and promote downstream delivery. The conversion of 2Fe–2S to 4Fe–4S is still uncharacterized but involves a complex of ISA1, ISA2 and IBA57 proteins. The 2Fe–2S cluster is exported out of the mitochondria as an unknown sulfur-containing moiety (X-S) via the ATP binding cassette (ABCB7).
Paper: Molecular Details of the Frataxin–Scaffold Interaction during Mitochondrial Fe–S Cluster Assembly. Courtney J. Campbell, et al. Int J Mol Sci. 2021 Jun;22(11):6006. PMC8199681, F1
Pathway figure: Molecular Details of the Frataxin–Scaffold Interaction during Mitochondrial Fe–S Cluster Assembly
